Curated chemical-gene interactions, Comparative Toxicogenomics Database
Organism: Homo sapiens

The compound results in increased expression of mRNA:
- GCLC, GCLM, NQO1 (PMID 22851183)

Compound: 4-phenyl-3-furoxancarbonitrile (MeSH C090933)
